Relations of Homo sapiens ADPRHL1 in Comparative Toxicogenomics Database, through Pathway Commons
Gene-to-gene relations here were derived automatically, often by joining two papers through a shared chemical. They need not mean that one gene acts on the other.

ADPRHL1 has its state changed by AQP7 [PMID 11972053, 32406909]; AQP9 [PMID 11972053, 19341753, 32406909]; AS3MT [PMID 28537708, 32406909]; CTSL [PMID 23968587, 32406909]; GSTO1 [PMID 16930657, 32406909]; PNP [PMID 12928150, 19248796, 32406909]; SLCO1B1 [PMID 16479312, 32406909].
ADPRHL1 is affected by 17beta-estradiol [PMID 31614463]; 4,4'-sulfonyldiphenol [PMID 31601247]; acrylamide [PMID 32763439]; aflatoxin B1 [PMID 27153756]; aristolochic acid A [PMID 33212167]; arsenite(3-) [PMID 32406909]; benzo[a]pyrene [PMID 27901495]; bisphenol A [PMID 37567409]; cisplatin [PMID 27392435]; doxorubicin [PMID 29803840]; ozone [PMID 35430440]; sunitinib [PMID 31533062]; temozolomide [PMID 31758290]; toluene [PMID 26717081]; triclosan [PMID 30510588]; valproic acid [PMID 29154799].
ADPRHL1 is in a complex with G3BP1.